Type: protein
Organism: Homo sapiens

Targets:
1. [this protein] represses the expression of HBA1 by transcriptional regulation. PMID 15269212
2. [this protein] represses the expression of HBG1 by transcriptional regulation. PMID 15269212

Regulator: HOXB6
Identifier: P17509
Protein name: Homeobox protein Hox-B6